Pathway figure: The methyltransferase Suv39h1 links the SUMO pathway to HP1A marking at pericentric heterochromatin
Paper: The methyltransferase Suv39h1 links the SUMO pathway to HP1α marking at pericentric heterochromatin. Christèle Maison, et al. Nat Commun. 2016;7:12224. PMC4960310, F4

Caption: The two functional domains in Suv39h1 highlighting the interaction with HP1α, Ubc9 and SUMO are depicted. During de novo HP1α targeting to pericentric heterochromatin, Suv39h1 can enhance HP1α sumoylation and accelerate its recruitment. During HP1α enrichment, Suv39h1 would function as KMT leading to H3K9 trimethylation thereby providing binding sites for HP1α allowing its accumulation/retention. While the two activities are associated with distinct subdomains, they may not necessarily function in an exclusive manner and rather provide a means to integrate a metabolic sensing to the specific targeting of a nuclear domain.
